Signed signalling graph, receptors to effectors. Organism: Homo sapiens.

PPM1A inhibits (-) MAP2K7; MAP2K4 CRK; MAP2K4 ARRB1; MAP2K4 FLNA; MAP2K6; MAP2K3
MAP3K8 activates (+) CHUK; MAP3K14; LAMTOR3 MAP2K2; LAMTOR3 MAP2K1
AKT3 (any of AKT3, AKT1, AKT2) inhibits (-) MAP2K4 CRK; MAP2K4 ARRB1; MAP2K4 FLNA; MAP3K5
RAC1 (any of RAC1, RAC2, RAC3, CDC42) activates (+) PAK1; MAPK8IP3 MAP3K1
PPP3CA (any of PPP3CA, PPP3CB, PPP3CC, PPP3R1, PPP3R2) activates (+) NFATC3; NFATC1
CACNG3 (any of CACNG3, CACNG2, CACNG5, CACNG4, CACNA2D3, CACNG8, CACNG7, CACNG6, CACNA1A, CACNA1B, CACNA1C, CACNA1D, CACNA1E, CACNA1F, CACNA1S, CACNA2D1, CACNB1, CACNB2, CACNB3, CACNB4, CACNG1, CACNA1I, CACNA1H, CACNA1G, CACNA2D2, CACNA2D4) activates (+) RASGRF1; RASGRP1
RASGRP1 (any of RASGRP1, RASGRP2, RASGRP4, RASGRP3) activates (+) RRAS2
RASGRF1 (any of RASGRF1, RASGRF2) activates (+) RRAS2
diglyceride activates (+) PRKCA; PRKACA
PRKCA (any of PRKCA, PRKCB, PRKCG) activates (+) RAF1; RRAS2
DUSP10 (any of DUSP10, DUSP1, DUSP2, DUSP4, DUSP5, DUSP6, DUSP7, DUSP8, DUSP9, DUSP16) inhibits (-) MAPK8; MAPK14
DUSP3 (any of DUSP3, PTPN7, PTPRR, PTPN5) inhibits (-) MAPK8; MAPK14
3',5'-cyclic AMP activates (+) PRKACA; RAPGEF2
RAPGEF2 activates (+) RRAS2
PRKACA (any of PRKACA, PRKACB, PRKACG) activates (+) RAP1A
RAP1A (any of RAP1A, RAP1B) activates (+) BRAF
MAP3K6 activates (+) MAP2K6; MAP2K3
lipopolysaccharide activates (+) CD14
CD14 activates (+) TAB1
TGFB1 (any of TGFB1, TGFB2, TGFB3) activates (+) TGFBR1
TGFBR1 (any of TGFBR1, TGFBR2) activates (+) DAXX
IL1A (any of IL1A, IL1B) activates (+) IL1R1
IL1R1 (any of IL1R1, IL1R2) activates (+) ECSIT TRAF6; TAB2 TRAF6; TAB1; CASP3
TNF activates (+) TNFRSF1A
TNFRSF1A activates (+) ECSIT TRAF6; TAB2 TRAF6; TAB1; TRAF2; CASP3
CASP3 activates (+) PAK1; MAPK8IP3 MAP3K1; STK3
STK3 (any of STK3, STK4) activates (+) Apoptosis
PAK1 (any of PAK1, PAK2) activates (+) MAP3K2
TRAF2 activates (+) MAPK8IP3 MAP3K1; MAP3K5; MAP4K2
MAP4K2 activates (+) Stress response
TAB1 activates (+) MAP3K7
TAB2 TRAF6 activates (+) MAP3K7
ECSIT TRAF6 activates (+) Innate immunity / Osteogenesis
MAPK8IP2 MAP4K1 (any of MAPK8IP2, MAPK8IP1, MAP4K1) activates (+) MAP3K11 MAPK8IP3
MAP3K11 MAPK8IP3 activates (+) MAP2K7
MAP4K4 activates (+) MAPK8IP3 MAP3K1
MECOM inhibits (-) MAPK8
HSPA1A (any of HSPA1A, HSPA1B, HSPA1L, HSPA2, HSPA6, HSPA8) inhibits (-) MAPK8
MAP4K3 activates (+) MAPK8IP3 MAP3K1
MAPK8IP3 MAP3K1 activates (+) MAP2K4 CRK; MAP2K4 ARRB1; MAP2K4 FLNA; CHUK; LAMTOR3 MAP2K2; LAMTOR3 MAP2K1
MAP2K4 FLNA (any of MAP2K4, FLNA, FLNB, FLNC) activates (+) MAPK8
MAP2K4 ARRB1 (any of MAP2K4, ARRB1, ARRB2) activates (+) MAPK8
MAP2K4 CRK (any of MAP2K4, CRK, CRKL) activates (+) MAPK8
RASA1 inhibits (-) RRAS2
NF1 inhibits (-) RRAS2
DUSP10 (any of DUSP10, DUSP1, DUSP2, DUSP4, DUSP5, DUSP6, DUSP7, DUSP8, DUSP9, DUSP16) inhibits (-) MAPK1
GNA12 (any of GNA12, GNG12) activates (+) RASA2
RASA2 inhibits (-) RRAS2
DUSP3 (any of DUSP3, PTPN7, PTPRR, PTPN5) inhibits (-) MAPK1
PDGFA (any of PDGFA, PDGFB) activates (+) GRB2 PDGFRA
GRB2 PDGFRA (any of GRB2, PDGFRA, PDGFRB) activates (+) SOS1 GRB2
FGF1 (any of FGF1, FGF2, FGF3, FGF4, FGF5, FGF6, FGF7, FGF8, FGF9, FGF10, FGF11, FGF12, FGF13, FGF14, FGF20, FGF21, FGF22, FGF23, FGF18, FGF17, FGF16, FGF19) activates (+) GRB2 FGFR1
GRB2 FGFR1 (any of GRB2, FGFR1, FGFR3, FGFR2, FGFR4) activates (+) SOS1 GRB2
EGF activates (+) GRB2 EGFR
GRB2 EGFR activates (+) SOS1 GRB2
NTF3 (any of NTF3, NTF4) activates (+) GRB2 NTRK1
BDNF activates (+) GRB2 NTRK1
NGF activates (+) GRB2 NTRK1
GRB2 NTRK1 (any of GRB2, NTRK1, NTRK2) activates (+) SOS1 GRB2
SOS1 GRB2 (any of SOS1, SOS2, GRB2) activates (+) RRAS2
RRAS2 (any of RRAS2, MRAS, HRAS, KRAS, NRAS, RRAS) activates (+) MOS; RAF1; BRAF
BRAF activates (+) LAMTOR3 MAP2K2; LAMTOR3 MAP2K1
RAF1 activates (+) LAMTOR3 MAP2K2; LAMTOR3 MAP2K1
MOS activates (+) LAMTOR3 MAP2K2; LAMTOR3 MAP2K1
LAMTOR3 MAP2K1 activates (+) MAPK1
LAMTOR3 MAP2K2 activates (+) MAPK1
MAPK1 (any of MAPK1, MAPK3) activates (+) PLA2G4B; STMN1; SRF SRF ELK4 ELK1; MYC; RPS6KA6; MKNK2; MAPT
MKNK2 (any of MKNK2, MKNK1) activates (+) ATF4
RPS6KA6 (any of RPS6KA6, RPS6KA1, RPS6KA2, RPS6KA3) activates (+) ATF4
ATF4 activates (+) Transcription regulation
MYC activates (+) Transcription regulation
SRF SRF ELK4 ELK1 activates (+) FOS
STMN1 activates (+) Neurogenesis
PLA2G4B (any of PLA2G4B, PLA2G4E, PLA2G4F, PLA2G4D, PLA2G4A, PLA2G4C, JMJD7-PLA2G4B) activates (+) Lipid degradation
PPM1B inhibits (-) MAP3K7
MAP3K7 activates (+) CHUK; MAP3K14; NLK; MAP2K6; MAP2K3
NLK activates (+) Transcription regulation
MAP3K14 activates (+) NFKB1; CHUK
CHUK (any of CHUK, IKBKB, IKBKG) activates (+) NFKB1
NFKB1 (any of NFKB1, NFKB2, RELA, RELB) activates (+) Transcription regulation
MAP2K5 activates (+) MAPK7
MAPK7 activates (+) NR4A1
FASLG activates (+) FAS
FAS activates (+) DAXX
DAXX activates (+) MAP3K5
PPP5D1 (any of PPP5D1P, PPP5C) inhibits (-) MAP3K5
MAP3K5 activates (+) MAP2K6; MAP2K3
MAP2K3 activates (+) MAPK14
MAP2K6 activates (+) MAPK14
MAPK14 (any of MAPK14, MAPK11, MAPK13, MAPK12) activates (+) MAPKAPK5; CDC25B; RPS6KA4; MAPKAPK3; MEF2C; MAX; DDIT3; ELK4; TP53; ELK1; ATF2
ATF2 activates (+) Transcription regulation
ELK4 activates (+) Transcription regulation
DDIT3 activates (+) Transcription regulation
MAX activates (+) Transcription regulation
MEF2C activates (+) Transcription regulation
MAPKAPK3 (any of MAPKAPK3, MAPKAPK2) activates (+) ATF4; HSPB1
RPS6KA4 (any of RPS6KA4, RPS6KA5) activates (+) ATF4
CDC25B activates (+) Cell cycle
MAPKAPK5 activates (+) HSPB1
HSPB1 activates (+) Stress response
ZAK activates (+) MAP2K7
MAP3K12 activates (+) MAP2K7
MAP3K13 activates (+) MAP2K7
MAP2K7 activates (+) MAPK8
MAPK8 (any of MAPK8, MAPK9, MAPK10) activates (+) JUND; JUN; TP53; ELK1
MAPK8 (any of MAPK8, MAPK9, MAPK10) inhibits (-) NFATC3; NFATC1
NFATC1 activates (+) Transcription regulation
NFATC3 activates (+) Transcription regulation
ELK1 activates (+) Transcription regulation
TP53 activates (+) Transcription regulation
JUN activates (+) Transcription regulation
JUND activates (+) Transcription regulation
GADD45G (any of GADD45G, GADD45A, GADD45B) activates (+) MAP3K4

Genes (252): AKT1, AKT2, AKT3, ARRB1, ARRB2, ATF2, ATF4, BDNF, BRAF, CACNA1A, CACNA1B, CACNA1C, CACNA1D, CACNA1E, CACNA1F, CACNA1G, CACNA1H, CACNA1I, CACNA1S, CACNA2D1, CACNA2D2, CACNA2D3, CACNA2D4, CACNB1, CACNB2, CACNB3, CACNB4, CACNG1, CACNG2, CACNG3, CACNG4, CACNG5, CACNG6, CACNG7, CACNG8, CASP3, CD14, CDC25B, CDC42, CHUK, CRK, CRKL, DAXX, DDIT3, DUSP1, DUSP10, DUSP16, DUSP2, DUSP3, DUSP4, DUSP5, DUSP6, DUSP7, DUSP8, DUSP9, ECSIT, EGF, EGFR, ELK1, ELK4, FAS, FASLG, FGF1, FGF10, FGF11, FGF12, FGF13, FGF14, FGF16, FGF17, FGF18, FGF19, FGF2, FGF20, FGF21, FGF22, FGF23, FGF3, FGF4, FGF5, FGF6, FGF7, FGF8, FGF9, FGFR1, FGFR2, FGFR3, FGFR4, FLNA, FLNB, FLNC, FOS, GADD45A, GADD45B, GADD45G, GNA12, GNG12, GRB2, HRAS, HSPA1A, HSPA1B, HSPA1L, HSPA2, HSPA6, HSPA8, HSPB1, IKBKB, IKBKG, IL1A, IL1B, IL1R1, IL1R2, JMJD7-PLA2G4B, JUN, JUND, KRAS, LAMTOR3, MAP2K1, MAP2K2, MAP2K3, MAP2K4, MAP2K5, MAP2K6, MAP2K7, MAP3K1, MAP3K11, MAP3K12, MAP3K13, MAP3K14, MAP3K2, MAP3K20, MAP3K3, MAP3K4, MAP3K5, MAP3K6, MAP3K7, MAP3K8, MAP4K1, MAP4K2, MAP4K3, MAP4K4, MAPK1, MAPK10, MAPK11, MAPK12, MAPK13, MAPK14, MAPK3, MAPK7, MAPK8, MAPK8IP1, MAPK8IP2, MAPK8IP3, MAPK9, MAPKAPK2, MAPKAPK3, MAPKAPK5, MAPT, MAX, MECOM, MEF2C, MKNK1, MKNK2, MOS, MRAS, MYC, NF1, NFATC1, NFATC3, NFKB1, NFKB2, NGF, NLK, NR4A1, NRAS, NTF3, NTF4, NTRK1, NTRK2, PAK1, PAK2, PDGFA, PDGFB, PDGFRA, PDGFRB, PLA2G4A, PLA2G4B, PLA2G4C, PLA2G4D, PLA2G4E, PLA2G4F, PPM1A, PPM1B, PPP3CA, PPP3CB, PPP3CC, PPP3R1, PPP3R2, PPP5C, PPP5D1P, PRKACA, PRKACB, PRKACG, PRKCA, PRKCB, PRKCG, PTPN5, PTPN7, PTPRR, RAC1, RAC2, RAC3, RAF1, RAP1A, RAP1B, RAPGEF2, RASA1, RASA2, RASGRF1, RASGRF2, RASGRP1, RASGRP2, RASGRP3, RASGRP4, RELA, RELB, RPS6KA1, RPS6KA2, RPS6KA3, RPS6KA4, RPS6KA5, RPS6KA6, RRAS, RRAS2, SOS1, SOS2, SRF, STK3, STK4, STMN1, TAB1, TAB2, TGFB1, TGFB2, TGFB3, TGFBR1, TGFBR2, TNF, TNFRSF1A, TP53, TRAF2, TRAF6

Pathway: MAPK signaling pathway